Acetylatractylodinol
KEGG compound C17857

[Properties]
* Formula: C15H12O3
* Exact mass: 240.0786
* Mol weight: 240.25

[Cross-references]
* PubChem: 163311858
